# Enok histone acetyltransferase complex
Organism: Drosophila melanogaster
Complex Portal accession: CPX-2442
Also called: Kat6 complex; MOZ/MORF-like histone acetyltransferase complex

Histone lysine acetyltransferase 6 complex which preferentially acetylates histone H3 residues in nucleosomes. May modulate PCNA levels on chromatin during cell cycle progression via an interaction with the Elg1-RFC-like complex (CPX-2441).

Gene Ontology: DNA clamp loader activity (GO:0003689); DNA strand elongation involved in DNA replication (GO:0006271); MOZ/MORF histone acetyltransferase complex (GO:0070776); histone acetyltransferase activity (H3-K23 specific) (GO:0043994)

Components:
- Br140 (Bromodomain-containing protein homolog, UniProt Q7JVP4)
- Ing5 (Inhibitor of growth protein 5, UniProt Q9VJY8)
- Eaf6 (Chromatin modification-related protein MEAF6, UniProt Q9VRN3)
- enok (UniProt Q9W1A9)

EC: 2.3.1.48
Rhea reactions: RHEA:21992
Evidence: biological system reconstruction evidence based on inference from background scientific knowledge used in manual assertion (ECO:0005547)
References: PMID 27198229